MNXR132923: methionyl aminopeptidase

Reaction: Prolyl-p-nitroanilide (MNXM165085) + L-methionine (MNXM738804) = Met-Pro-p-nitroanilide (MNXM168320) + H2O (WATER)
Not balanced or not checked.
EC numbers: 3.4.11.18 (methionyl aminopeptidase)

The same reaction in each source database:
- SABIO-RK 6748: H2O + Met-Pro-p-nitroanilide = L-Methionine + Prolyl-p-nitroanilide
